Pathway figure: Roles of leukotrienes and acetylation in the expression of pro-inflammatory mediators through the NFKB pathway
Paper: Inflammation, Cancer and Oxidative Lipoxygenase Activity are Intimately Linked. Rosalina Wisastra, et al. Cancers (Basel). 2014 Sep;6(3):1500-1521. PMC4190552, Figure 1
Possible Homo sapiens genes, matched automatically to the figure's text: LTA, LTB, CYSLTR2, CYSLTR1, RELB

Caption: The roles of leukotrienes and acetylation in the expression of pro-inflammatory mediators through the NF-κB pathway. The activated cPLA2α produces arachidonic acid, which is further converted to LTA4 by the 5-LOX. LTA4 is then converted to LTB4 and cys-LTs and their binding to the leukotriene receptors activate the NF-κB pathway in leukocytes during inflammation. cPLA2α—cytosolic phospholipase A2-α; 5-LOX—5-lipoxygenase; LTA4—leukotriene A4; LTB4—leukotriene B4; Cys-LTs—cysteinyl leukotrienes; LTBR1/2—leukotriene B receptors 1 or 2; CysLTR1/2—cysteinyl leukotriene receptors 1 or 2; PI3K—phosphoinositide 3-kinase; PKC—protein kinase C; NEMO—NF-κB essential modulator; IκBα—inhibitor NF-κB; IKK—IκB kinase; NIK—NF-κB activation of inducing kinase; HAT—histone acetyltransferase. TNFα—tumor necrosis factor α; MIP—2-macrophage inflammatory protein-2; COX-2—cycloxygenas-2; iNOS—inducible nitric oxide synthase.
